Left side:
- 7-deoxyloganetic alcohol: CHEBI:141988; formula C10H16O3, charge 0; SMILES C[C@H]1CC[C@@H]2C(CO)=CO[C@@H](O)[C@@H]21
- reduced [NADPH--hemoprotein reductase]: GENERIC:11964; reactive part FMNH2 (CHEBI:57618)
- O2 [dioxygen]: CHEBI:15379; formula O2, charge 0; SMILES O=O
Right side:
- 7-deoxyloganetic aldehyde: CHEBI:141989; formula C10H14O3, charge 0; SMILES C[C@H]1CC[C@@H]2C(C=O)=CO[C@@H](O)[C@@H]21
- oxidized [NADPH--hemoprotein reductase]: GENERIC:11965; reactive part FMN (CHEBI:58210)
- H(+) [hydron]: CHEBI:15378; formula H, charge 1; SMILES [H+]
- 2 x H2O [water]: CHEBI:15377; formula H2O, charge 0; SMILES O
Reaction SMILES (left to right): [H][C@]12[C@H](O)OC=C(CO)[C@@]1([H])CC[C@@H]2C.CC1=C(C)C=C2C(=C1)NC1=C(NC(=O)NC1=O)N2C[C@H](O)[C@H](O)[C@H](O)COP(=O)([O-])[O-].O=O>>[H][C@]12[C@H](O)OC=C(C=O)[C@@]1([H])CC[C@@H]2C.CC1=C(C)C=C2C(=C1)/N=C1/C(=O)[N-]C(=O)N=C1N2C[C@H](O)[C@H](O)[C@H](O)COP(=O)([O-])[O-].[H]O[H].[H]O[H].[H+]
Status: approved, chemically balanced.

Literature: PMID:24710322

These participants make up RHEA:57568: 7-deoxyloganetic alcohol + reduced [NADPH--hemoprotein reductase] + O2 = 7-deoxyloganetic aldehyde + oxidized [NADPH--hemoprotein reductase] + 2 H2O + H(+)
Cross-references: MetaCyc RXN-9371
Comment: RHEA:57568 part-of RHEA:57560
